aniline
Rattus norvegicus, Comparative Toxicogenomics Database, MeSH C023650

Aniline results in increased expression of protein:
- Ccnd1, Ccnd2, Ccnd3, Ccne1, Cdk2, Cdk4, Cdk6, Mcm2, Mki67, Pcna (PMID 21070798)
- Il1a, Il6, Rela, Tnf (PMID 15694462)
- Ccna2, Ccnb1, Cdc25a (PMID 28463034)
- Chuk, Ikbkb, Jun (PMID 18420242)
- Got2, Nos2 (PMID 21708182)
- Neil1, Neil2 (PMID 21145906)

Aniline results in increased nitrosation of protein:
- Acadl, Alb, Aldh2, Amot, Anxa1, Anxa3, Atic, Atp5f1b, Eef2, Eno1, Ezr, Fgb, Glud1, Hspa5, Idh1, Lcp1, Msn, Selenbp1, Speg, Tf, Vcl (PMID 21708182)

Aniline results in increased expression of mRNA:
- Ccnd1, Ccnd2, Ccnd3, Ccne1 (PMID 21070798)
- Il1a, Il6, Tnf (PMID 15694462)
- Apex1, Nthl1 (PMID 23352893)
- Ccna2, Ccnb1 (PMID 28463034)
- Neil1, Neil2 (PMID 21145906)
- Nos2 (PMID 21708182)
- Tgfb1 (PMID 16169568)

Aniline results in increased phosphorylation of protein:
- Chuk, Ikbkb, Jun, Nfkbia, Rela (PMID 18420242)
- Mapk1, Mapk3, Mapk14, Mapk8, Mapk9 (PMID 16169568)
- Rb1 (PMID 21070798)

Aniline results in decreased expression of:
- Mir100, MIR125B, MIR24A, Mir34a, MIRLET7A (PMID 28463034)

Aniline results in decreased expression of protein:
- Nfkbia, Nfkbib (PMID 18420242)
- Cnp (PMID 20233944)

Aniline results in increased activity of protein:
- Fos, Jun (PMID 16169568)
- Rela (PMID 15694462)

Aniline results in increased expression of:
- Neil1, Neil2 (PMID 23352893)
- Ogg1 (PMID 21145906)

Aniline analog results in increased activity of protein:
- Cyp1a2 (PMID 16639589)

Aniline analog results in increased expression of mRNA:
- Cyp1a2 (PMID 16639589)

Aniline analog results in increased expression of protein:
- Cyp1a2 (PMID 16639589)

Interactions in context:
- aniline results in increased nitrosation of and results in increased expression of ACTR3 protein (PMID 21708182)
- aniline results in increased expression of and results in increased activity of APEX1 protein (PMID 23352893)
- aniline results in increased nitrosation of and results in increased expression of CCT8 protein (PMID 21708182)
- aniline results in increased expression of and results in increased phosphorylation of CDK1 protein (PMID 28463034)
- aniline results in increased expression of and results in increased phosphorylation of CDK2 protein (PMID 28463034)
- [Phenobarbital results in increased expression of CYP2B1 protein] which results in increased metabolism of aniline (PMID 9010585)
- allyl sulfide inhibits the reaction [CYP2E1 protein results in increased metabolism of aniline] (PMID 8117321)
- [Benzene results in increased expression of CYP2E1 protein] which results in increased metabolism of aniline (PMID 9010585)
- CYP2E1 protein results in increased hydroxylation of aniline (PMID 23274713)
- CYP2E1 protein results in increased metabolism of aniline (PMID 26463279)
- Ethanol promotes the reaction [CYP2E1 protein results in increased hydroxylation of aniline] (PMID 23274713)
- Genistein inhibits the reaction [Ethanol promotes the reaction [CYP2E1 protein results in increased hydroxylation of aniline]] (PMID 23274713)
- [Grape Seed Proanthocyanidins results in decreased activity of CYP2E1 protein] which results in decreased hydroxylation of aniline (PMID 11330834)
- aniline results in increased expression of and results in increased activity of NTHL1 protein (PMID 23352893)

Effects on cell and tissue processes:
- aniline inhibits the reaction [[Flavin Mononucleotide co-treated with Sodium Chloride co-treated with Edetic Acid co-treated with ammonium ferrous sulfate co-treated with NADP metabolite co-treated with Enzymes and Coenzymes] results in increased lipid oxidation] (PMID 106178)
- aniline inhibits the reaction [[[Flavin Mononucleotide co-treated with Sodium Chloride co-treated with Edetic Acid co-treated with ammonium ferrous sulfate co-treated with NADP metabolite co-treated with Enzymes and Coenzymes] results in increased lipid oxidation] which results in increased abundance of Malondialdehyde] (PMID 106178)
